Zeatin biosynthesis

ModelSEED model template for fungi. Each reaction is followed by the functional roles that bring it into a model.

AMP + DMAPP <=> PPi + Isopentenyl-AMP (rxn02836; conditional)
H2O + Isopentenyl-AMP <=> Phosphate + Isopentenyl adenosine (rxn07858; gapfilling)
H2O + Isopentenyl adenosine <=> D-Ribose + N6-Dimethylallyladenine (rxn07861; gapfilling)
S-Adenosyl-L-methionine + N6-Dimethylallyladenine <=> 5-Methylthioadenosine + Discadenine (rxn02645; conditional)
ATP + H+ + DMAPP <=> PPi + Isopentenyl-ATP (rxn07841; conditional)
H2O + Isopentenyl-ATP <=> Phosphate + H+ + Isopentenyl-ADP (rxn07850; gapfilling)
H2O + Isopentenyl-ADP <=> Phosphate + 2 H+ + Isopentenyl-AMP (rxn07851; gapfilling)
ADP + H+ + DMAPP <=> PPi + Isopentenyl-ADP (rxn07842; conditional)
H2O + trans-Zeatin riboside triphosphate <=> Phosphate + H+ + trans-Zeatin riboside diphosphate (rxn07852; gapfilling)
H2O + trans-Zeatin riboside diphosphate <=> Phosphate + 2 H+ + trans-Zeatin riboside monophosphate (rxn11694; gapfilling)
H2O + trans-Zeatin riboside monophosphate <=> Phosphate + trans-Zeatin riboside (rxn11696; gapfilling)
H2O + trans-Zeatin riboside <=> D-Ribose + Zeatin (rxn07862; gapfilling)
UDP-glucose + Zeatin <=> UDP + H+ + O-beta-D-Glucosylzeatin (rxn01527; conditional)
H2O + Dihydrozeatin riboside monophosphate <=> Phosphate + Dihydrozeatin riboside (rxn07860; gapfilling)
H2O + Dihydrozeatin riboside <=> D-Ribose + Dihydrozeatin (rxn07863; gapfilling)
UDP-glucose + Dihydrozeatin <=> UDP + H+ + Dihydrozeatin-O-glucoside (rxn07865; conditional)
H2O + cis-Zeatin riboside monophosphate <=> Phosphate + cis-Zeatin riboside (rxn07868; gapfilling)
H2O + cis-Zeatin riboside <=> D-Ribose + cis-Zeatin (rxn07869; gapfilling)
UDP-glucose + cis-Zeatin <=> UDP + H+ + cis-Zeatin-O-glucoside (rxn05022; conditional)
UDP-xylose + Zeatin <=> UDP + H+ + O-beta-D-Xyloxylzeatin (rxn01528; conditional)
Zeatin + O-Acetyl-L-serine <=> Acetate + H+ + Lupinate (rxn02247; conditional)
NADP + Dihydrozeatin <=> NADPH + H+ + Zeatin (rxn03972; conditional)
UDP-glucose + Zeatin <=> UDP + H+ + trans-Zeatin-7-beta-D-glucoside (rxn07864; conditional)